Pathway figure: How Did Arthropod Sesquiterpenoids and Ecdysteroids Arise? Comparison of Hormonal Pathway Genes in Noninsect Arthropod Genomes
Paper: How Did Arthropod Sesquiterpenoids and Ecdysteroids Arise? Comparison of Hormonal Pathway Genes in Noninsect Arthropod Genomes. Zhe Qu, et al. Genome Biol Evol. 2015 Jul;7(7):1951-1959. PMC4524487, F1

Caption: — Schematic diagrams showing (A) biosynthetic and (B) degradative pathways of sesquiterpenoid hormones in arthropods (, ; ; for details, refer to the main text); (C) summary of the presence of the sesquiterpenoid biosynthetic, degradative, and signaling pathway genes in the investigated arthropod genomes. “+” denotes presence and “−” represents the absence of supporting evidence.
